ergocryptine
Homo sapiens, Comparative Toxicogenomics Database, MeSH C100269

Ergocryptine results in increased activity of protein:
- CASP3 (PMID 21295106)
